Target: RSPH14
Organism: Homo sapiens
Identifier: Q9UHP6
Protein name: Radial spoke head 14 homolog

Regulation collected from pathway and interaction resources:
- Binding partners, no direction known: AP2M1 [HPRD, HuRI, IntAct, SPIKE; PMID 16189514, 32296183, 16713569]; AP3M1 [HINT, HuRI, IntAct; PMID 33961781, 25416956, 32296183]; CCDC102B [HuRI, IntAct; PMID 25416956, 32296183]; KRT31 [HuRI, IntAct; PMID 25416956, 32296183]; KRT75 [HuRI, IntAct; PMID 32296183]

Intercellular roles and location: intracellular